Automatic matches of the figure's words to Homo sapiens gene names (unchecked): LRP6, LRP5, GSK3B, CTNNB1, BCL9

Caption: The WNT–β-catenin signalling cascade has crucial roles in cell fate, proliferation, survival and migration. In the absence of extracellular WNT glycoproteins, a destruction complex — including the proteins adenomatous polyposis coli (APC), glycogen synthase kinase 3β (GSK3β) and AXIN — phosphorylates β-catenin, targeting it for ubiquitylation and proteasomal degradation. The binding of WNTs to Frizzled receptors and the co-receptors LRP5 (low-density lipoprotein receptor-related protein 5) and LRP6 relays a signal through Dishevelled (DVL), which results in inhibition of the destruction complex and nuclear entry of β-catenin. In the nucleus, β-catenin acts as a bridge between members of the T cell factor (TCF) family of transcription factors and the basal transcriptional apparatus via co-activators (CREB-binding protein (CBP), E1A-associated protein p300, the co-activator Pygopus (PYGO), B cell lymphoma 9 (BCL-9), and so on). Over the past decade, numerous studies have identified inhibitors at various points along the pathway, a few of which have recently entered clinical trials. These are discussed in detail within the main text. CK1α, casein kinase 1α; CRD, cysteine-rich domain; MBOAT, membrane-bound O-acyltransferase.
Paper: Can we safely target the WNT pathway?. Michael Kahn. Nat Rev Drug Discov. ;13(7):513-532. PMC4426976, Figure 1
Pathway figure: Can we safely target the WNT pathway?
